Furin: innate immunity interactions
Curated in InnateDB. Organism: Mus musculus.

Stat4 interacts with Furin (transcriptional regulation; Furin dna). chromatin immunoprecipitation array, CD4-positive helper T cell, PMID 19710469